Chenodeoxycholic Acid (part 4 of 11)
Homo sapiens, Comparative Toxicogenomics Database, MeSH D002635

- [Glycochenodeoxycholic Acid co-treated with Deoxycholic Acid co-treated with Chenodeoxycholic Acid co-treated with Glycodeoxycholic Acid co-treated with Glycocholic Acid co-treated with nefazodone] results in decreased expression of CYP2C19 mRNA (PMID 33819548)
- [Glycochenodeoxycholic Acid co-treated with Deoxycholic Acid co-treated with Chenodeoxycholic Acid co-treated with Glycodeoxycholic Acid co-treated with Glycocholic Acid] results in decreased expression of CYP2C19 mRNA (PMID 33819548)
- [Acetaminophen co-treated with Glycochenodeoxycholic Acid co-treated with Deoxycholic Acid co-treated with Chenodeoxycholic Acid co-treated with Glycodeoxycholic Acid co-treated with Glycocholic Acid] results in decreased expression of CYP2C8 mRNA (PMID 34589561)
- [Glycochenodeoxycholic Acid co-treated with Deoxycholic Acid co-treated with Chenodeoxycholic Acid co-treated with Glycodeoxycholic Acid co-treated with Glycocholic Acid co-treated with 6-hydroxy-5-((p- sulfophenyl)azo)-2-naphthalenesulfonic acid disodium salt] results in decreased expression of CYP2C8 mRNA (PMID 33819548)
- [Glycochenodeoxycholic Acid co-treated with Deoxycholic Acid co-treated with Chenodeoxycholic Acid co-treated with Glycodeoxycholic Acid co-treated with Glycocholic Acid co-treated with Acetaminophen] results in decreased expression of CYP2C8 mRNA (PMID 33819548)
- [Tartrazine co-treated with Glycochenodeoxycholic Acid co-treated with Deoxycholic Acid co-treated with Chenodeoxycholic Acid co-treated with Glycodeoxycholic Acid co-treated with Glycocholic Acid] results in decreased expression of CYP2C8 mRNA (PMID 34589561)
- [Glycochenodeoxycholic Acid co-treated with Deoxycholic Acid co-treated with Chenodeoxycholic Acid co-treated with Glycodeoxycholic Acid co-treated with Glycocholic Acid co-treated with 6-hydroxy-5-((p- sulfophenyl)azo)-2-naphthalenesulfonic acid disodium salt] results in decreased expression of CYP2C9 mRNA (PMID 33819548)
- [Glycochenodeoxycholic Acid co-treated with Deoxycholic Acid co-treated with Chenodeoxycholic Acid co-treated with Glycodeoxycholic Acid co-treated with Glycocholic Acid co-treated with Acetaminophen] results in decreased expression of CYP2C9 mRNA (PMID 33819548)
- [Glycochenodeoxycholic Acid co-treated with Deoxycholic Acid co-treated with Chenodeoxycholic Acid co-treated with Glycodeoxycholic Acid co-treated with Glycocholic Acid co-treated with Atazanavir Sulfate] results in decreased expression of CYP2C9 mRNA (PMID 33819548)
- [Glycochenodeoxycholic Acid co-treated with Deoxycholic Acid co-treated with Chenodeoxycholic Acid co-treated with Glycodeoxycholic Acid co-treated with Glycocholic Acid co-treated with Cyclosporine] results in decreased expression of CYP2C9 mRNA (PMID 33819548)
- [Glycochenodeoxycholic Acid co-treated with Deoxycholic Acid co-treated with Chenodeoxycholic Acid co-treated with Glycodeoxycholic Acid co-treated with Glycocholic Acid co-treated with nefazodone] results in decreased expression of CYP2C9 mRNA (PMID 33819548)
- [Glycochenodeoxycholic Acid co-treated with Deoxycholic Acid co-treated with Chenodeoxycholic Acid co-treated with Glycodeoxycholic Acid co-treated with Glycocholic Acid co-treated with Tartrazine] results in decreased expression of CYP2C9 mRNA (PMID 33819548)
- [Tartrazine co-treated with Glycochenodeoxycholic Acid co-treated with Deoxycholic Acid co-treated with Chenodeoxycholic Acid co-treated with Glycodeoxycholic Acid co-treated with Glycocholic Acid] results in decreased expression of CYP2C9 mRNA (PMID 34589561)
- [6-hydroxy-5-((p- sulfophenyl)azo)-2-naphthalenesulfonic acid disodium salt co-treated with Glycochenodeoxycholic Acid co-treated with Deoxycholic Acid co-treated with Chenodeoxycholic Acid co-treated with Glycodeoxycholic Acid co-treated with Glycocholic Acid] results in decreased expression of CYP2E1 mRNA (PMID 34589561)
- [Acetaminophen co-treated with Glycochenodeoxycholic Acid co-treated with Deoxycholic Acid co-treated with Chenodeoxycholic Acid co-treated with Glycodeoxycholic Acid co-treated with Glycocholic Acid] results in decreased expression of CYP2E1 mRNA (PMID 34589561)
- [Glycochenodeoxycholic Acid co-treated with Deoxycholic Acid co-treated with Chenodeoxycholic Acid co-treated with Glycodeoxycholic Acid co-treated with Glycocholic Acid] results in decreased expression of CYP2E1 mRNA (PMID 34589561)
- [Tartrazine co-treated with Glycochenodeoxycholic Acid co-treated with Deoxycholic Acid co-treated with Chenodeoxycholic Acid co-treated with Glycodeoxycholic Acid co-treated with Glycocholic Acid] results in decreased expression of CYP2E1 mRNA (PMID 34589561)
- [Triclosan co-treated with Glycochenodeoxycholic Acid co-treated with Deoxycholic Acid co-treated with Chenodeoxycholic Acid co-treated with Glycodeoxycholic Acid co-treated with Glycocholic Acid] results in decreased expression of CYP2E1 mRNA (PMID 34589561)
- [Atazanavir Sulfate co-treated with Glycochenodeoxycholic Acid co-treated with Deoxycholic Acid co-treated with Chenodeoxycholic Acid co-treated with Glycodeoxycholic Acid co-treated with Glycocholic Acid] results in decreased expression of CYP3A4 mRNA (PMID 32152650)
- Chenodeoxycholic Acid promotes the reaction [CYP3A4 protein results in increased oxidation of 7-benzyloxy-4-trifluoromethylcoumarin] (PMID 19299527)
- [Cyclosporine co-treated with Glycochenodeoxycholic Acid co-treated with Deoxycholic Acid co-treated with Chenodeoxycholic Acid co-treated with Glycodeoxycholic Acid co-treated with Glycocholic Acid] results in decreased expression of CYP3A4 mRNA (PMID 32152650)
- CYP3A4 protein results in increased hydroxylation of Chenodeoxycholic Acid (PMID 36473578)
- [CYP3A4 protein results in increased hydroxylation of Chenodeoxycholic Acid] which results in increased abundance of muricholic acid (PMID 36473578)
- [Glycochenodeoxycholic Acid co-treated with Deoxycholic Acid co-treated with Chenodeoxycholic Acid co-treated with Glycodeoxycholic Acid co-treated with Glycocholic Acid co-treated with Acetaminophen] results in decreased expression of CYP3A4 mRNA (PMID 33819548)
- [Glycochenodeoxycholic Acid co-treated with Deoxycholic Acid co-treated with Chenodeoxycholic Acid co-treated with Glycodeoxycholic Acid co-treated with Glycocholic Acid co-treated with Tartrazine] results in decreased expression of CYP3A4 mRNA (PMID 33819548)
- [nefazodone co-treated with Glycochenodeoxycholic Acid co-treated with Deoxycholic Acid co-treated with Chenodeoxycholic Acid co-treated with Glycodeoxycholic Acid co-treated with Glycocholic Acid] results in decreased expression of CYP3A4 mRNA (PMID 32152650)
- [Glycochenodeoxycholic Acid co-treated with Deoxycholic Acid co-treated with Chenodeoxycholic Acid co-treated with Glycodeoxycholic Acid co-treated with Glycocholic Acid co-treated with Acetaminophen] results in decreased expression of CYP3A5 mRNA (PMID 33819548)
- [Glycochenodeoxycholic Acid co-treated with Deoxycholic Acid co-treated with Chenodeoxycholic Acid co-treated with Glycodeoxycholic Acid co-treated with Glycocholic Acid co-treated with Atazanavir Sulfate] results in decreased expression of CYP3A5 mRNA (PMID 33819548)
- [Glycochenodeoxycholic Acid co-treated with Deoxycholic Acid co-treated with Chenodeoxycholic Acid co-treated with Glycodeoxycholic Acid co-treated with Glycocholic Acid co-treated with Cyclosporine] results in decreased expression of CYP3A5 mRNA (PMID 33819548)
- [Glycochenodeoxycholic Acid co-treated with Deoxycholic Acid co-treated with Chenodeoxycholic Acid co-treated with Glycodeoxycholic Acid co-treated with Glycocholic Acid co-treated with Tartrazine] results in decreased expression of CYP3A5 mRNA (PMID 33819548)
- [Glycochenodeoxycholic Acid co-treated with Deoxycholic Acid co-treated with Chenodeoxycholic Acid co-treated with Glycodeoxycholic Acid co-treated with Glycocholic Acid] results in decreased expression of CYP3A5 mRNA (PMID 33819548)
- [Tartrazine co-treated with Glycochenodeoxycholic Acid co-treated with Deoxycholic Acid co-treated with Chenodeoxycholic Acid co-treated with Glycodeoxycholic Acid co-treated with Glycocholic Acid] results in decreased expression of CYP4A11 mRNA (PMID 34589561)
- [6-hydroxy-5-((p- sulfophenyl)azo)-2-naphthalenesulfonic acid disodium salt co-treated with Glycochenodeoxycholic Acid co-treated with Deoxycholic Acid co-treated with Chenodeoxycholic Acid co-treated with Glycodeoxycholic Acid co-treated with Glycocholic Acid] results in decreased expression of CYP7A1 mRNA (PMID 34589561)
- [Acetaminophen co-treated with Glycochenodeoxycholic Acid co-treated with Deoxycholic Acid co-treated with Chenodeoxycholic Acid co-treated with Glycodeoxycholic Acid co-treated with Glycocholic Acid] results in decreased expression of CYP7A1 mRNA (PMID 34589561)
- [Atazanavir Sulfate co-treated with Glycochenodeoxycholic Acid co-treated with Deoxycholic Acid co-treated with Chenodeoxycholic Acid co-treated with Glycodeoxycholic Acid co-treated with Glycocholic Acid] results in decreased expression of CYP7A1 mRNA (PMID 32152650)
- [Chenodeoxycholic Acid analog binds to and results in increased activity of NR1H4 protein] which results in decreased expression of CYP7A1 mRNA (PMID 17963371)
- [Chenodeoxycholic Acid binds to and results in increased activity of NR1H4 protein] which results in decreased expression of CYP7A1 mRNA (PMID 17963371)
- [Cyclosporine co-treated with Glycochenodeoxycholic Acid co-treated with Deoxycholic Acid co-treated with Chenodeoxycholic Acid co-treated with Glycodeoxycholic Acid co-treated with Glycocholic Acid] results in decreased expression of CYP7A1 mRNA (PMID 32152650)
- [Glycochenodeoxycholic Acid co-treated with Chenodeoxycholic Acid co-treated with Deoxycholic Acid co-treated with Glycodeoxycholic Acid co-treated with Glycocholic Acid] results in decreased expression of CYP7A1 mRNA (PMID 32152650)
- [Glycochenodeoxycholic Acid co-treated with Deoxycholic Acid co-treated with Chenodeoxycholic Acid co-treated with Glycodeoxycholic Acid co-treated with Glycocholic Acid co-treated with 6-hydroxy-5-((p- sulfophenyl)azo)-2-naphthalenesulfonic acid disodium salt] results in decreased expression of CYP7A1 mRNA (PMID 33819548)
- [Glycochenodeoxycholic Acid co-treated with Deoxycholic Acid co-treated with Chenodeoxycholic Acid co-treated with Glycodeoxycholic Acid co-treated with Glycocholic Acid co-treated with Acetaminophen] results in decreased expression of CYP7A1 mRNA (PMID 33819548)
- [Glycochenodeoxycholic Acid co-treated with Deoxycholic Acid co-treated with Chenodeoxycholic Acid co-treated with Glycodeoxycholic Acid co-treated with Glycocholic Acid co-treated with Tartrazine] results in decreased expression of CYP7A1 mRNA (PMID 33819548)
- [Glycochenodeoxycholic Acid co-treated with Deoxycholic Acid co-treated with Chenodeoxycholic Acid co-treated with Glycodeoxycholic Acid co-treated with Glycocholic Acid co-treated with Triclosan] results in decreased expression of CYP7A1 mRNA (PMID 33819548)
- [Glycochenodeoxycholic Acid co-treated with Deoxycholic Acid co-treated with Chenodeoxycholic Acid co-treated with Glycodeoxycholic Acid co-treated with Glycocholic Acid] results in decreased expression of CYP7A1 mRNA (PMID 33819548, 34589561)
- [nefazodone co-treated with Glycochenodeoxycholic Acid co-treated with Deoxycholic Acid co-treated with Chenodeoxycholic Acid co-treated with Glycodeoxycholic Acid co-treated with Glycocholic Acid] results in decreased expression of CYP7A1 mRNA (PMID 32152650)
- [Tartrazine co-treated with Glycochenodeoxycholic Acid co-treated with Deoxycholic Acid co-treated with Chenodeoxycholic Acid co-treated with Glycodeoxycholic Acid co-treated with Glycocholic Acid] results in decreased expression of CYP7A1 mRNA (PMID 34589561)
- [Triclosan co-treated with Glycochenodeoxycholic Acid co-treated with Deoxycholic Acid co-treated with Chenodeoxycholic Acid co-treated with Glycodeoxycholic Acid co-treated with Glycocholic Acid] results in decreased expression of CYP7A1 mRNA (PMID 34589561)
- [Glycochenodeoxycholic Acid co-treated with Deoxycholic Acid co-treated with Chenodeoxycholic Acid co-treated with Glycodeoxycholic Acid co-treated with Glycocholic Acid co-treated with 6-hydroxy-5-((p- sulfophenyl)azo)-2-naphthalenesulfonic acid disodium salt] results in decreased expression of CYP7B1 mRNA (PMID 33819548)
- [Glycochenodeoxycholic Acid co-treated with Deoxycholic Acid co-treated with Chenodeoxycholic Acid co-treated with Glycodeoxycholic Acid co-treated with Glycocholic Acid co-treated with Acetaminophen] results in decreased expression of CYP7B1 mRNA (PMID 33819548)
- [Glycochenodeoxycholic Acid co-treated with Deoxycholic Acid co-treated with Chenodeoxycholic Acid co-treated with Glycodeoxycholic Acid co-treated with Glycocholic Acid co-treated with Atazanavir Sulfate] results in decreased expression of CYP7B1 mRNA (PMID 33819548)
- [Glycochenodeoxycholic Acid co-treated with Deoxycholic Acid co-treated with Chenodeoxycholic Acid co-treated with Glycodeoxycholic Acid co-treated with Glycocholic Acid co-treated with Cyclosporine] results in decreased expression of CYP7B1 mRNA (PMID 33819548)
- [Glycochenodeoxycholic Acid co-treated with Deoxycholic Acid co-treated with Chenodeoxycholic Acid co-treated with Glycodeoxycholic Acid co-treated with Glycocholic Acid co-treated with nefazodone] results in decreased expression of CYP7B1 mRNA (PMID 33819548)
- [Glycochenodeoxycholic Acid co-treated with Deoxycholic Acid co-treated with Chenodeoxycholic Acid co-treated with Glycodeoxycholic Acid co-treated with Glycocholic Acid co-treated with Tartrazine] results in decreased expression of CYP7B1 mRNA (PMID 33819548)
- [Glycochenodeoxycholic Acid co-treated with Deoxycholic Acid co-treated with Chenodeoxycholic Acid co-treated with Glycodeoxycholic Acid co-treated with Glycocholic Acid co-treated with 6-hydroxy-5-((p- sulfophenyl)azo)-2-naphthalenesulfonic acid disodium salt] results in decreased expression of CYP8B1 mRNA (PMID 33819548)
- [Glycochenodeoxycholic Acid co-treated with Deoxycholic Acid co-treated with Chenodeoxycholic Acid co-treated with Glycodeoxycholic Acid co-treated with Glycocholic Acid co-treated with Acetaminophen] results in decreased expression of CYP8B1 mRNA (PMID 33819548)
- [Glycochenodeoxycholic Acid co-treated with Deoxycholic Acid co-treated with Chenodeoxycholic Acid co-treated with Glycodeoxycholic Acid co-treated with Glycocholic Acid co-treated with Atazanavir Sulfate] results in decreased expression of CYP8B1 mRNA (PMID 33819548)
- [Glycochenodeoxycholic Acid co-treated with Deoxycholic Acid co-treated with Chenodeoxycholic Acid co-treated with Glycodeoxycholic Acid co-treated with Glycocholic Acid co-treated with Cyclosporine] results in decreased expression of CYP8B1 mRNA (PMID 33819548)
- [Glycochenodeoxycholic Acid co-treated with Deoxycholic Acid co-treated with Chenodeoxycholic Acid co-treated with Glycodeoxycholic Acid co-treated with Glycocholic Acid co-treated with nefazodone] results in decreased expression of CYP8B1 mRNA (PMID 33819548)
- [Glycochenodeoxycholic Acid co-treated with Deoxycholic Acid co-treated with Chenodeoxycholic Acid co-treated with Glycodeoxycholic Acid co-treated with Glycocholic Acid co-treated with Tartrazine] results in decreased expression of CYP8B1 mRNA (PMID 33819548)
- [Glycochenodeoxycholic Acid co-treated with Deoxycholic Acid co-treated with Chenodeoxycholic Acid co-treated with Glycodeoxycholic Acid co-treated with Glycocholic Acid] results in decreased expression of CYP8B1 mRNA (PMID 33819548)
- [6-hydroxy-5-((p- sulfophenyl)azo)-2-naphthalenesulfonic acid disodium salt co-treated with Glycochenodeoxycholic Acid co-treated with Deoxycholic Acid co-treated with Chenodeoxycholic Acid co-treated with Glycodeoxycholic Acid co-treated with Glycocholic Acid] results in increased expression of DCLK1 mRNA (PMID 34589561)
- [6-hydroxy-5-((p- sulfophenyl)azo)-2-naphthalenesulfonic acid disodium salt co-treated with Glycochenodeoxycholic Acid co-treated with Deoxycholic Acid co-treated with Chenodeoxycholic Acid co-treated with Glycodeoxycholic Acid co-treated with Glycocholic Acid] results in decreased expression of DCN mRNA (PMID 34589561)
- [Acetaminophen co-treated with Glycochenodeoxycholic Acid co-treated with Deoxycholic Acid co-treated with Chenodeoxycholic Acid co-treated with Glycodeoxycholic Acid co-treated with Glycocholic Acid] results in increased expression of DDIT3 mRNA (PMID 34589561)
- [Atazanavir Sulfate co-treated with Glycochenodeoxycholic Acid co-treated with Deoxycholic Acid co-treated with Chenodeoxycholic Acid co-treated with Glycodeoxycholic Acid co-treated with Glycocholic Acid] results in increased expression of DDIT3 mRNA (PMID 32152650)
- [Cyclosporine co-treated with Glycochenodeoxycholic Acid co-treated with Deoxycholic Acid co-treated with Chenodeoxycholic Acid co-treated with Glycodeoxycholic Acid co-treated with Glycocholic Acid] results in increased expression of DDIT3 mRNA (PMID 32152650)
- [nefazodone co-treated with Glycochenodeoxycholic Acid co-treated with Deoxycholic Acid co-treated with Chenodeoxycholic Acid co-treated with Glycodeoxycholic Acid co-treated with Glycocholic Acid] results in increased expression of DDIT3 mRNA (PMID 32152650)
- [Glycochenodeoxycholic Acid co-treated with Deoxycholic Acid co-treated with Chenodeoxycholic Acid co-treated with Glycodeoxycholic Acid co-treated with Glycocholic Acid] results in increased expression of DHRS9 mRNA (PMID 34589561)
- [Triclosan co-treated with Glycochenodeoxycholic Acid co-treated with Deoxycholic Acid co-treated with Chenodeoxycholic Acid co-treated with Glycodeoxycholic Acid co-treated with Glycocholic Acid] results in increased expression of DHRS9 mRNA (PMID 34589561)
- [6-hydroxy-5-((p- sulfophenyl)azo)-2-naphthalenesulfonic acid disodium salt co-treated with Glycochenodeoxycholic Acid co-treated with Deoxycholic Acid co-treated with Chenodeoxycholic Acid co-treated with Glycodeoxycholic Acid co-treated with Glycocholic Acid] results in decreased expression of DLGAP5 mRNA (PMID 34589561)
- [Cyclosporine co-treated with Glycochenodeoxycholic Acid co-treated with Deoxycholic Acid co-treated with Chenodeoxycholic Acid co-treated with Glycodeoxycholic Acid co-treated with Glycocholic Acid] results in increased expression of DNAJB1 mRNA (PMID 32152650)
- [nefazodone co-treated with Glycochenodeoxycholic Acid co-treated with Deoxycholic Acid co-treated with Chenodeoxycholic Acid co-treated with Glycodeoxycholic Acid co-treated with Glycocholic Acid] results in increased expression of DNAJB1 mRNA (PMID 32152650)
- [Cyclosporine co-treated with Glycochenodeoxycholic Acid co-treated with Deoxycholic Acid co-treated with Chenodeoxycholic Acid co-treated with Glycodeoxycholic Acid co-treated with Glycocholic Acid] results in increased expression of DNAJB11 mRNA (PMID 32152650)
- [nefazodone co-treated with Glycochenodeoxycholic Acid co-treated with Deoxycholic Acid co-treated with Chenodeoxycholic Acid co-treated with Glycodeoxycholic Acid co-treated with Glycocholic Acid] results in increased expression of DNAJB11 mRNA (PMID 32152650)
- [Cyclosporine co-treated with Glycochenodeoxycholic Acid co-treated with Deoxycholic Acid co-treated with Chenodeoxycholic Acid co-treated with Glycodeoxycholic Acid co-treated with Glycocholic Acid] results in increased expression of DNAJB6 mRNA (PMID 32152650)
- [Cyclosporine co-treated with Glycochenodeoxycholic Acid co-treated with Deoxycholic Acid co-treated with Chenodeoxycholic Acid co-treated with Glycodeoxycholic Acid co-treated with Glycocholic Acid] results in increased expression of DNAJB9 mRNA (PMID 32152650)
- [Glycochenodeoxycholic Acid co-treated with Deoxycholic Acid co-treated with Chenodeoxycholic Acid co-treated with Glycodeoxycholic Acid co-treated with Glycocholic Acid co-treated with Acetaminophen] results in increased expression of DNAJB9 mRNA (PMID 33819548)
- [Glycochenodeoxycholic Acid co-treated with Deoxycholic Acid co-treated with Chenodeoxycholic Acid co-treated with Glycodeoxycholic Acid co-treated with Glycocholic Acid co-treated with Atazanavir Sulfate] results in increased expression of DNAJB9 mRNA (PMID 33819548)
- [Glycochenodeoxycholic Acid co-treated with Deoxycholic Acid co-treated with Chenodeoxycholic Acid co-treated with Glycodeoxycholic Acid co-treated with Glycocholic Acid co-treated with Cyclosporine] results in increased expression of DNAJB9 mRNA (PMID 33819548)
- [Glycochenodeoxycholic Acid co-treated with Deoxycholic Acid co-treated with Chenodeoxycholic Acid co-treated with Glycodeoxycholic Acid co-treated with Glycocholic Acid co-treated with nefazodone] results in increased expression of DNAJB9 mRNA (PMID 33819548)
- [Glycochenodeoxycholic Acid co-treated with Deoxycholic Acid co-treated with Chenodeoxycholic Acid co-treated with Glycodeoxycholic Acid co-treated with Glycocholic Acid co-treated with Tartrazine] results in decreased expression of DNAJB9 mRNA (PMID 33819548)
- [nefazodone co-treated with Glycochenodeoxycholic Acid co-treated with Deoxycholic Acid co-treated with Chenodeoxycholic Acid co-treated with Glycodeoxycholic Acid co-treated with Glycocholic Acid] results in increased expression of DNAJB9 mRNA (PMID 32152650)
- [Cyclosporine co-treated with Glycochenodeoxycholic Acid co-treated with Deoxycholic Acid co-treated with Chenodeoxycholic Acid co-treated with Glycodeoxycholic Acid co-treated with Glycocholic Acid] results in increased expression of DNAJC1 mRNA (PMID 32152650)
- [nefazodone co-treated with Glycochenodeoxycholic Acid co-treated with Deoxycholic Acid co-treated with Chenodeoxycholic Acid co-treated with Glycodeoxycholic Acid co-treated with Glycocholic Acid] results in increased expression of DNAJC1 mRNA (PMID 32152650)
- [Atazanavir Sulfate co-treated with Glycochenodeoxycholic Acid co-treated with Deoxycholic Acid co-treated with Chenodeoxycholic Acid co-treated with Glycodeoxycholic Acid co-treated with Glycocholic Acid] results in increased expression of DNAJC10 mRNA (PMID 32152650)
- [Cyclosporine co-treated with Glycochenodeoxycholic Acid co-treated with Deoxycholic Acid co-treated with Chenodeoxycholic Acid co-treated with Glycodeoxycholic Acid co-treated with Glycocholic Acid] results in increased expression of DNAJC10 mRNA (PMID 32152650)
- [Glycochenodeoxycholic Acid co-treated with Deoxycholic Acid co-treated with Chenodeoxycholic Acid co-treated with Glycodeoxycholic Acid co-treated with Glycocholic Acid co-treated with 6-hydroxy-5-((p- sulfophenyl)azo)-2-naphthalenesulfonic acid disodium salt] results in decreased expression of DNAJC10 mRNA (PMID 33819548)
- [Glycochenodeoxycholic Acid co-treated with Deoxycholic Acid co-treated with Chenodeoxycholic Acid co-treated with Glycodeoxycholic Acid co-treated with Glycocholic Acid co-treated with Acetaminophen] results in increased expression of DNAJC10 mRNA (PMID 33819548)
- [Glycochenodeoxycholic Acid co-treated with Deoxycholic Acid co-treated with Chenodeoxycholic Acid co-treated with Glycodeoxycholic Acid co-treated with Glycocholic Acid co-treated with Tartrazine] results in increased expression of DNAJC10 mRNA (PMID 33819548)
- [Glycochenodeoxycholic Acid co-treated with Deoxycholic Acid co-treated with Chenodeoxycholic Acid co-treated with Glycodeoxycholic Acid co-treated with Glycocholic Acid co-treated with Triclosan] results in increased expression of DNAJC10 mRNA (PMID 33819548)
- [nefazodone co-treated with Glycochenodeoxycholic Acid co-treated with Deoxycholic Acid co-treated with Chenodeoxycholic Acid co-treated with Glycodeoxycholic Acid co-treated with Glycocholic Acid] results in increased expression of DNAJC10 mRNA (PMID 32152650)
- [Glycochenodeoxycholic Acid co-treated with Deoxycholic Acid co-treated with Chenodeoxycholic Acid co-treated with Glycodeoxycholic Acid co-treated with Glycocholic Acid co-treated with Atazanavir Sulfate] results in increased expression of DNAJC12 mRNA (PMID 33819548)
- [Glycochenodeoxycholic Acid co-treated with Deoxycholic Acid co-treated with Chenodeoxycholic Acid co-treated with Glycodeoxycholic Acid co-treated with Glycocholic Acid co-treated with Cyclosporine] results in increased expression of DNAJC12 mRNA (PMID 33819548)
- [Glycochenodeoxycholic Acid co-treated with Deoxycholic Acid co-treated with Chenodeoxycholic Acid co-treated with Glycodeoxycholic Acid co-treated with Glycocholic Acid co-treated with nefazodone] results in increased expression of DNAJC12 mRNA (PMID 33819548)
- [Cyclosporine co-treated with Glycochenodeoxycholic Acid co-treated with Deoxycholic Acid co-treated with Chenodeoxycholic Acid co-treated with Glycodeoxycholic Acid co-treated with Glycocholic Acid] results in increased expression of DNAJC16 mRNA (PMID 32152650)
- [Cyclosporine co-treated with Glycochenodeoxycholic Acid co-treated with Deoxycholic Acid co-treated with Chenodeoxycholic Acid co-treated with Glycodeoxycholic Acid co-treated with Glycocholic Acid] results in increased expression of DNAJC18 mRNA (PMID 32152650)
- [Glycochenodeoxycholic Acid co-treated with Deoxycholic Acid co-treated with Chenodeoxycholic Acid co-treated with Glycodeoxycholic Acid co-treated with Glycocholic Acid co-treated with 6-hydroxy-5-((p- sulfophenyl)azo)-2-naphthalenesulfonic acid disodium salt] results in decreased expression of DNAJC18 mRNA (PMID 33819548)
- [Glycochenodeoxycholic Acid co-treated with Deoxycholic Acid co-treated with Chenodeoxycholic Acid co-treated with Glycodeoxycholic Acid co-treated with Glycocholic Acid co-treated with Tartrazine] results in increased expression of DNAJC18 mRNA (PMID 33819548)
- [nefazodone co-treated with Glycochenodeoxycholic Acid co-treated with Deoxycholic Acid co-treated with Chenodeoxycholic Acid co-treated with Glycodeoxycholic Acid co-treated with Glycocholic Acid] results in increased expression of DNAJC18 mRNA (PMID 32152650)
- [Cyclosporine co-treated with Glycochenodeoxycholic Acid co-treated with Deoxycholic Acid co-treated with Chenodeoxycholic Acid co-treated with Glycodeoxycholic Acid co-treated with Glycocholic Acid] results in decreased expression of DNAJC19 mRNA (PMID 32152650)
- [nefazodone co-treated with Glycochenodeoxycholic Acid co-treated with Deoxycholic Acid co-treated with Chenodeoxycholic Acid co-treated with Glycodeoxycholic Acid co-treated with Glycocholic Acid] results in decreased expression of DNAJC19 mRNA (PMID 32152650)
- [Cyclosporine co-treated with Glycochenodeoxycholic Acid co-treated with Deoxycholic Acid co-treated with Chenodeoxycholic Acid co-treated with Glycodeoxycholic Acid co-treated with Glycocholic Acid] results in increased expression of DNAJC21 mRNA (PMID 32152650)
- [nefazodone co-treated with Glycochenodeoxycholic Acid co-treated with Deoxycholic Acid co-treated with Chenodeoxycholic Acid co-treated with Glycodeoxycholic Acid co-treated with Glycocholic Acid] results in decreased expression of DNAJC21 mRNA (PMID 32152650)
- [Cyclosporine co-treated with Glycochenodeoxycholic Acid co-treated with Deoxycholic Acid co-treated with Chenodeoxycholic Acid co-treated with Glycodeoxycholic Acid co-treated with Glycocholic Acid] results in increased expression of DNAJC3 mRNA (PMID 32152650)
- [nefazodone co-treated with Glycochenodeoxycholic Acid co-treated with Deoxycholic Acid co-treated with Chenodeoxycholic Acid co-treated with Glycodeoxycholic Acid co-treated with Glycocholic Acid] results in increased expression of DNAJC3 mRNA (PMID 32152650)
- [Cyclosporine co-treated with Glycochenodeoxycholic Acid co-treated with Deoxycholic Acid co-treated with Chenodeoxycholic Acid co-treated with Glycodeoxycholic Acid co-treated with Glycocholic Acid] results in increased expression of DNAJC6 mRNA (PMID 32152650)
- [nefazodone co-treated with Glycochenodeoxycholic Acid co-treated with Deoxycholic Acid co-treated with Chenodeoxycholic Acid co-treated with Glycodeoxycholic Acid co-treated with Glycocholic Acid] results in increased expression of DNAJC6 mRNA (PMID 32152650)
- [Cyclosporine co-treated with Glycochenodeoxycholic Acid co-treated with Deoxycholic Acid co-treated with Chenodeoxycholic Acid co-treated with Glycodeoxycholic Acid co-treated with Glycocholic Acid] results in decreased expression of DNAJC9 mRNA (PMID 32152650)
- [Glycochenodeoxycholic Acid co-treated with Deoxycholic Acid co-treated with Chenodeoxycholic Acid co-treated with Glycodeoxycholic Acid co-treated with Glycocholic Acid co-treated with 6-hydroxy-5-((p- sulfophenyl)azo)-2-naphthalenesulfonic acid disodium salt] results in increased expression of DNAJC9 mRNA (PMID 33819548)
- [Glycochenodeoxycholic Acid co-treated with Deoxycholic Acid co-treated with Chenodeoxycholic Acid co-treated with Glycodeoxycholic Acid co-treated with Glycocholic Acid co-treated with Tartrazine] results in decreased expression of DNAJC9 mRNA (PMID 33819548)
- [Tartrazine co-treated with Glycochenodeoxycholic Acid co-treated with Deoxycholic Acid co-treated with Chenodeoxycholic Acid co-treated with Glycodeoxycholic Acid co-treated with Glycocholic Acid] results in increased expression of DNER mRNA (PMID 34589561)
- [6-hydroxy-5-((p- sulfophenyl)azo)-2-naphthalenesulfonic acid disodium salt co-treated with Glycochenodeoxycholic Acid co-treated with Deoxycholic Acid co-treated with Chenodeoxycholic Acid co-treated with Glycodeoxycholic Acid co-treated with Glycocholic Acid] results in decreased expression of DPT mRNA (PMID 34589561)
